Extrinsic, or death receptor, pathway (see text for details)
Apoptosis and colorectal cancer. A J M Watson. Gut. 2004 Nov;53(11):1701-1709. PMC1774275, F3

The extrinsic, or death receptor, pathway (see text for details).
